# dkgB

Organism: Escherichia coli K-12 MG1655
Source: RegulonDB 14.5
Location: 229167-229970, forward strand
Promoter sequences: the transcription start is the capital letter

Genes in order:
1. dkgB (b0207): methylglyoxal reductase DkgB

Transcription units:
- dkgB, from promoter dkgBp (sigma38), start -69 from dkgB, sequence tttttttcgtctgtatatctattattgccagaatcgcaaaaatcctctgcattttacgctCtttttcctcaacagtctgaa; repressed by NsrR. Weak evidence.
